# McOse3Cer
KEGG glycan G01491
Also called: (Gal)2 (Glc)1 (Cer)1

## Properties
Mass: 486.4 (Cer)
Composition: (Gal)2 (Glc)1 (Cer)1
